Lin28a (MGI:MGI:1890546)
GO-CAM causal activity model. Organism: Mus musculus.

Annotated activities:
- Lin28a has mRNA binding [PMID 17473174]
- Lin28a has miRNA binding [PMID 18604195]
- Lin28a has miRNA binding; occurs in embryonic stem cell [PMID 18604195]
- Lin28a acts causally upstream of or within miRNA metabolic process [PMID 20179095]
- Lin28a acts causally upstream of or within positive regulation of neuron differentiation [PMID 20179095]
- Lin28a acts causally upstream of or within pre-miRNA processing (occurs in embryonic stem cell) [PMID 18604195]
- Lin28a acts causally upstream of or within positive regulation of translation [PMID 17473174]
- Lin28a acts causally upstream of or within regulation of miRNA-mediated gene silencing [PMID 19898466]
- Lin28a acts causally upstream of or within germ cell development [PMID 19578360]
- Lin28a acts causally upstream of or within negative regulation of glial cell differentiation [PMID 20179095]
- Lin28a has translation initiation factor binding; input Eif3b [PMID 17473174]
Other statements:
- Lin28a (located in cytoplasm) [PMID 18604195]
- Lin28a (located in nucleolus) [PMID 17473174]